parthenolide
Homo sapiens, Comparative Toxicogenomics Database, MeSH C002669

Parthenolide results in decreased expression of mRNA:
- CFB, IFNA1, IL12B, IL1A, SAA1, SELE, SELP, TLR5, TLR6, TRAF1, TRAF2, VCAM1 (PMID 16921510)
- BCL2, CCND1 (PMID 21928377)
- FAS, FASLG (PMID 16024633)

Parthenolide results in decreased expression of protein:
- ATF4, EIF2AK2, EIF2AK3, ERO1A (PMID 36477977)
- BCL2, CCND1 (PMID 21928377)
- TRAF1, TRAF2 (PMID 16921510)
- ABCB1 (PMID 37683593)

Parthenolide results in increased expression of protein:
- BAK1, BAX, TP53 (PMID 16024633)
- CTNNB1, TJP1 (PMID 37683593)
- DDIT3 (PMID 36477977)

Parthenolide results in increased expression of mRNA:
- MAPK8, MAPK9, TRADD (PMID 16921510)
- DDIT3 (PMID 11360202)

Parthenolide results in increased activity of protein:
- HSF1 (PMID 34170685)
- NR1I2 (PMID 25455453)

Parthenolide affects the localization of protein:
- NCOR2, RELA (PMID 21928377)

Parthenolide results in decreased activity of protein:
- RELA (PMID 16921510)
- TNF (PMID 20093109)

Parthenolide results in increased cleavage of protein:
- BID (PMID 16024633)

Parthenolide affects the expression of protein:
- GPX4 (PMID 36591540)

Parthenolide results in increased phosphorylation of protein:
- PPARA (PMID 23691032)

Interactions in context:
- parthenolide inhibits the reaction [Simvastatin results in increased nitrosation of ABCC3 protein] (PMID 18463201)
- parthenolide binds to and results in increased activity of ADIPOR2 protein (PMID 23691032)
- parthenolide promotes the reaction [SC-203048 results in decreased expression of BCL2 mRNA] (PMID 21928377)
- parthenolide promotes the reaction [SC-203048 results in decreased expression of BCL2 protein] (PMID 21928377)
- [parthenolide results in decreased activity of RELA protein] which results in decreased expression of BCL2 protein (PMID 20154269)
- [[parthenolide results in decreased activity of RELA protein] which results in decreased expression of BCL2 protein] which results in increased susceptibility to Tamoxifen (PMID 20154269)
- SC-203048 promotes the reaction [parthenolide results in decreased expression of BCL2 mRNA] (PMID 21928377)
- SC-203048 promotes the reaction [parthenolide results in decreased expression of BCL2 protein] (PMID 21928377)
- BCL2L1 protein results in decreased susceptibility to parthenolide (PMID 16024633)
- parthenolide inhibits the reaction [C5 protein results in increased activity of RELA protein] (PMID 19284563)
- [parthenolide results in decreased activity of RELA protein] which results in increased activity of CASP8 protein (PMID 20154269)
- [[parthenolide results in decreased activity of RELA protein] which results in increased activity of CASP8 protein] which results in increased susceptibility to Tamoxifen (PMID 20154269)
- parthenolide inhibits the reaction [Resveratrol inhibits the reaction [TNF protein results in increased expression of CCL2 mRNA]] (PMID 22748497)
- parthenolide inhibits the reaction [Resveratrol results in decreased expression of CCL2 mRNA] (PMID 22748497)
- parthenolide promotes the reaction [SC-203048 results in decreased expression of CCND1 mRNA] (PMID 21928377)
- parthenolide promotes the reaction [SC-203048 results in decreased expression of CCND1 protein] (PMID 21928377)
- SC-203048 promotes the reaction [parthenolide results in decreased expression of CCND1 mRNA] (PMID 21928377)
- SC-203048 promotes the reaction [parthenolide results in decreased expression of CCND1 protein] (PMID 21928377)
- parthenolide promotes the reaction [Calcitriol results in increased expression of CD14 protein] (PMID 20089671)
- parthenolide promotes the reaction [N,N,N',N'-tetrakis(2-pyridylmethyl)ethylenediamine promotes the reaction [Calcitriol results in increased expression of CD14 protein]] (PMID 20089671)
- parthenolide inhibits the reaction [Simvastatin results in increased phosphorylation of CHUK protein] (PMID 18463201)
- parthenolide inhibits the reaction [Acetylmuramyl-Alanyl-Isoglutamine results in increased expression of and results in increased secretion of CXCL8 protein] (PMID 18413660)
- parthenolide inhibits the reaction [lauric acid results in increased expression of and results in increased secretion of CXCL8 protein] (PMID 18413660)
- parthenolide inhibits the reaction [Lipopolysaccharides results in increased expression of CXCL8 protein] (PMID 20307528)
- parthenolide promotes the reaction [Calcimycin results in increased expression of DDIT3 mRNA] (PMID 11360202)
- parthenolide inhibits the reaction [FGF2 protein results in increased activity of [NFKB1 protein binds to RELA protein]] (PMID 16921510)
- parthenolide inhibits the reaction [FGF2 protein results in increased expression of TRAF1 mRNA] (PMID 16921510)
- parthenolide inhibits the reaction [FGF2 protein results in increased expression of TRAF2 mRNA] (PMID 16921510)
- parthenolide promotes the reaction [SC-203048 results in decreased expression of FLT3 mRNA] (PMID 21928377)
- parthenolide inhibits the reaction [Resveratrol promotes the reaction [TNF protein results in increased expression of ICAM1 mRNA]] (PMID 22748497)
- parthenolide inhibits the reaction [Resveratrol results in increased expression of ICAM1 mRNA] (PMID 22748497)
- parthenolide inhibits the reaction [Simvastatin results in increased phosphorylation of IKBKB protein] (PMID 18463201)
- parthenolide inhibits the reaction [Methotrexate results in increased expression of IL1B mRNA] (PMID 24444433)
- parthenolide inhibits the reaction [Methotrexate results in increased secretion of IL1B protein] (PMID 24444433)
- parthenolide inhibits the reaction [Methotrexate results in increased expression of IL6 mRNA] (PMID 24444433)
- parthenolide inhibits the reaction [Methotrexate results in increased secretion of IL6 protein] (PMID 24444433)
- parthenolide inhibits the reaction [Resveratrol inhibits the reaction [TNF protein results in increased expression of IL6 mRNA]] (PMID 22748497)
- parthenolide inhibits the reaction [Resveratrol results in decreased expression of IL6 mRNA] (PMID 22748497)
- parthenolide promotes the reaction [Calcitriol results in increased expression of ITGAM protein] (PMID 20089671)
- parthenolide promotes the reaction [N,N,N',N'-tetrakis(2-pyridylmethyl)ethylenediamine promotes the reaction [Calcitriol results in increased expression of ITGAM protein]] (PMID 20089671)
- parthenolide inhibits the reaction [Lipopolysaccharides results in decreased expression of LTC4S mRNA] (PMID 12574384)
- [parthenolide co-treated with artemisinin co-treated with Quercetin] inhibits the reaction [15-hydroxy-5,8,11,13-eicosatetraenoic acid results in increased secretion of LYZ protein] (PMID 23355332)
- parthenolide inhibits the reaction [15-hydroxy-5,8,11,13-eicosatetraenoic acid results in increased secretion of LYZ protein] (PMID 23355332)
- parthenolide results in increased phosphorylation of and results in increased activity of MAPK8 protein (PMID 16921510)
- parthenolide inhibits the reaction [RELA protein binds to MMP9 promoter] (PMID 20093109)
- SC-203048 promotes the reaction [parthenolide affects the localization of NCOR2 protein] (PMID 21928377)
- parthenolide inhibits the reaction [Simvastatin results in increased localization of and results in increased activity of NFKB1 protein] (PMID 18463201)
- parthenolide inhibits the reaction [Simvastatin results in increased localization of NFKB1 protein] (PMID 18463201)
- parthenolide inhibits the reaction [VEGFA protein results in increased activity of [NFKB1 protein binds to RELA protein]] (PMID 16921510)
- parthenolide inhibits the reaction [Acetylmuramyl-Alanyl-Isoglutamine results in increased phosphorylation of NFKBIA protein] (PMID 18413660)
- parthenolide inhibits the reaction [Simvastatin results in increased phosphorylation of NFKBIA protein] (PMID 18463201)
- parthenolide inhibits the reaction [TNF protein results in increased phosphorylation of and results in increased degradation of NFKBIA protein] (PMID 19303104)
- parthenolide inhibits the reaction [Cadmium Chloride results in increased expression of PTGS2 protein] (PMID 32783891)
- parthenolide inhibits the reaction [TNF protein results in increased expression of PTGS2 protein] (PMID 19303104)
- parthenolide inhibits the reaction [Acetylmuramyl-Alanyl-Isoglutamine results in increased activity of RELA protein] (PMID 18413660)
- parthenolide inhibits the reaction [Acetylmuramyl-Alanyl-Isoglutamine results in increased phosphorylation of RELA protein] (PMID 18413660)
- parthenolide inhibits the reaction [lauric acid results in increased activity of RELA protein] (PMID 18413660)
- parthenolide inhibits the reaction [Simvastatin results in increased localization of and results in increased activity of RELA protein] (PMID 18463201)
- parthenolide inhibits the reaction [Simvastatin results in increased localization of RELA protein] (PMID 18463201)
- parthenolide inhibits the reaction [TNF protein results in increased localization of and results in increased phosphorylation of RELA protein] (PMID 19303104)
- SC-203048 promotes the reaction [parthenolide affects the localization of RELA protein] (PMID 21928377)
- parthenolide inhibits the reaction [RTKN protein results in decreased susceptibility to Butyrates] (PMID 15480428)
- parthenolide inhibits the reaction [SLC22A2 protein results in increased uptake of 4-(4-dimethylaminostyryl)-1-methylpyridinium] (PMID 21599003)
- parthenolide inhibits the reaction [Tretinoin results in increased activity of STS protein] (PMID 16178010)
- parthenolide inhibits the reaction [Resveratrol promotes the reaction [TNF protein results in increased expression of TNF mRNA]] (PMID 22748497, 22748497)
- parthenolide inhibits the reaction [Resveratrol results in increased expression of TNF mRNA] (PMID 22748497)
- parthenolide inhibits the reaction [VEGFA protein results in increased expression of TRAF1 mRNA] (PMID 16921510)
- parthenolide inhibits the reaction [Glupearl 19S results in increased expression of TSLP mRNA] (PMID 32493875)
- parthenolide inhibits the reaction [Cadmium Chloride results in increased expression of VEGFA protein] (PMID 32783891)

Effects on cell and tissue processes:
- parthenolide results in increased apoptotic process, in Hep G2 Cells (PMID 26867810)
- parthenolide results in increased apoptotic process, in Melanocytes, Cell Line, Tumor (PMID 36477977)
- [parthenolide results in increased vesicle organization] which results in increased caveola, in Microvessels, Endothelial Cells (PMID 37683593)
- ferrostatin-1 inhibits the reaction [parthenolide results in decreased cell population proliferation], in Hep G2 Cells (PMID 36591540)
- parthenolide results in decreased cell population proliferation, in Hep G2 Cells (PMID 36591540)
- Acetylcysteine inhibits the reaction [parthenolide results in decreased cellular metabolic process], in Hep G2 Cells (PMID 36591540)
- parthenolide results in decreased cellular metabolic process, in Melanocytes, Cell Line, Tumor (PMID 36477977)
- parthenolide results in decreased cellular metabolic process, in Hep G2 Cells (PMID 36591540)
- parthenolide results in decreased cellular respiration, in Hep G2 Cells, Mitochondria (PMID 36591540)
- Acetylcysteine inhibits the reaction [[parthenolide affects glutathione metabolic process] which results in decreased abundance of Glutathione Disulfide], in Hep G2 Cells (PMID 36591540)
- Acetylcysteine inhibits the reaction [[parthenolide affects glutathione metabolic process] which results in increased abundance of Glutathione], in Hep G2 Cells (PMID 36591540)
- parthenolide affects glutathione metabolic process, in Hep G2 Cells (PMID 36591540)
- [parthenolide affects glutathione metabolic process] which results in decreased abundance of Glutathione Disulfide, in Hep G2 Cells (PMID 36591540)
- [parthenolide affects glutathione metabolic process] which results in increased abundance of Glutathione, in Hep G2 Cells (PMID 36591540)
- parthenolide results in increased lipid oxidation, in Hep G2 Cells (PMID 36591540)
- parthenolide results in decreased peptidyl-tyrosine modification, in Mammary Glands, Human, Cell Line, Tumor (PMID 24028602)
- parthenolide results in decreased positive regulation of cell-matrix adhesion, in Mammary Glands, Human, Cell Line, Tumor (PMID 24028602)
- parthenolide inhibits the reaction [TNF protein results in increased positive regulation of NF-kappaB transcription factor activity], in Foreskin, Keratinocytes, Cells, Cultured (PMID 16784723)
- parthenolide results in decreased positive regulation of NF-kappaB transcription factor activity, in Mammary Glands, Human, Cell Line, Tumor (PMID 24028602)
- parthenolide results in increased reactive oxygen species biosynthetic process, in Hep G2 Cells (PMID 26867810)
- parthenolide affects regulation of microtubule cytoskeleton organization, in Mammary Glands, Human, Cell Line, Tumor (PMID 24028602)
- parthenolide affects regulation of mitochondrial membrane potential, in Hep G2 Cells (PMID 26867810)
- parthenolide affects regulation of vascular permeability, in Microvessels, Endothelial Cells (PMID 37683593)
- [parthenolide affects regulation of vascular permeability] which results in decreased transepithelial transport, in Microvessels, Endothelial Cells (PMID 37683593)
- [[parthenolide affects regulation of vascular permeability] which results in decreased transepithelial transport] which results in decreased transport of Sodium Fluoride, in Microvessels, Endothelial Cells (PMID 37683593)
- [parthenolide affects regulation of vascular permeability] which results in decreased transport of Sodium Fluoride, in Microvessels, Endothelial Cells (PMID 37683593)
- parthenolide affects transport across blood-brain barrier, in Microvessels, Endothelial Cells (PMID 37683593)
- [parthenolide affects transport across blood-brain barrier] which results in decreased transport of Sodium Fluoride, in Microvessels, Endothelial Cells (PMID 37683593)
- parthenolide results in increased vesicle organization, in Microvessels, Endothelial Cells (PMID 37683593)
- parthenolide results in increased wound healing, spreading of cells, in Melanocytes, Cell Line, Tumor (PMID 36477977)
